MNXR106966: ATP:carbamate phosphotransferase

Reaction: carbamoyl phosphate (MNXM138) + ADP (MNXM40333) = ATP (MNXM3) + carbamate (MNXM742)
Mass and charge balanced.
Compounds:
- carbamoyl phosphate (MNXM138; chebi:58228), CH2NO5P, charge -2, SMILES [H]N([H])C(=O)OP(=O)([O-])[O-]
- ADP (MNXM40333; chebi:456216), C10H12N5O10P2, charge -3, SMILES NC1=NC=NC2=C1N=CN2[C@@H]1O[C@H](COP(=O)([O-])OP(=O)([O-])[O-])[C@@H](O)[C@H]1O
- ATP (MNXM3; chebi:30616), C10H12N5O13P3, charge -4, SMILES NC1=NC=NC2=C1N=CN2[C@@H]1O[C@H](COP(=O)([O-])OP(=O)([O-])OP(=O)([O-])[O-])[C@@H](O)[C@H]1O
- carbamate (MNXM742; chebi:13941), CH2NO2, charge -1, SMILES [H]N([H])C(=O)[O-]
EC numbers: 2.7.2.2 (carbamate kinase); 6.3.4.14 (biotin carboxylase); 6.3.5.5 (carbamoyl-phosphate synthase (glutamine-hydrolyzing))

The same reaction in each source database:
- KEGG R01395 (ATP:carbamate phosphotransferase): ATP + Carbamate <=> ADP + Carbamoyl phosphate
- MetaCyc RXN-14196: carbamate + ATP <=> carbamoyl phosphate + ADP
- Rhea 30755: carbamate + ATP = carbamoyl phosphate + ADP
- SABIO-RK 1589: ATP + Carbamate = ADP + Carbamoyl phosphate
- ModelSEED rxn01016 (ATP:carbamate phosphotransferase; R01395): ATP + Carbamate = ADP + Carbamoylphosphate
